Published model iRS605_fixed: Butanoate metabolism
Organism: an organism that the file does not name
1 reaction.
The model file names no subsystems; reactions are grouped by the subsystem or pathway that their identifiers have in BiGG, VMH, KEGG or MetaCyc, so a group may be only a fragment of its pathway.

1. carbonate dehydratase (HCO3 equilibration reaction) (HCO3E), EC 4.2.1.1
   CO2 + H2O <=> H+ + Bicarbonate  (cytosol)